A novel pathway of Tom20-Bax-caspase-GSDME upon iron stimulation
Tom20 senses iron-activated ROS signaling to promote melanoma cell pyroptosis . Bo Zhou, et al. Cell Res. 2018 Dec;28(12):1171-1185. PMC6274649, F8

A novel pathway of Tom20-Bax-caspase-GSDME upon iron stimulation. In melanoma cells, iron-elevated ROS causes the oxidation and oligomerization of Tom20. Oxidized Tom20 induces Bax translocation to mitochondria, which facilitates cytochrome c release to cytosol. Once released, cytochrome c activates caspase-9, which then activates caspase-3. This caspase-3 activation further cleaves GSDME, and eventually triggers cell swelling and LDH release

Text mining of the figure suggests these Mus musculus genes: ba, H20, Bax
